Complex: TRPA1 homotetramer
Species: Homo sapiens
Database: CORUM
Description: The transient receptor potential ankyrin 1 (TRPA1) channel, expressed by nociceptors, is emerging as a major pain transduction pathway (PMID: 257655678).
Functions: calcium channel activity; calcium ion transmembrane transport
Drugs: Pyrazolone and its derivatives, dipyrone, propyphenazone and antipyrine (phenazone), are selective antagonists of the TRPA1 channel, with no agonistic effects on TRPA1. In cultured rat DRG (dorsal root ganglion) neurons, AITC (allyl isothiocyanate) and capsaicin evoked inward currents, which were reduced by HC-030031 and capsazepine respectively. Responses to AITC, but not to capsaicin, were markedly attenuated by pyrazolone, dipyrone, propyphenazone and antipyrine (phenazone) (PMID: 25765567).
Purification: electron microscopy
Reference: PMID 25855297

Subunits (1):
- TRPA1 (transient receptor potential cation channel subfamily A member 1): Transient receptor potential cation channel subfamily A member 1; 4 copies
